Variant: TRIO gain-of-function mutation
KEGG variant 7204v2, Homo sapiens
Type: Gain of function
Gene: TRIO  trio Rho guanine nucleotide exchange factor

[Variations]
- mutations; OmimVar: 601893

[Networks]
- Cytoskeleton in neurons (nt06541)
- IgSF CAM signaling (nt06546)

[Diseases]
- Autosomal dominant intellectual developmental disorder (H00773)

[References]
- Barbosa S et al. Opposite Modulation of RAC1 by Mutations in TRIO Is Associated with Distinct, Domain-Specific Neurodevelopmental Disorders. Am J Hum Genet 106:338-355 (2020) doi:10.1016/j.ajhg.2020.01.018
